Lipoic acid metabolism
Mycobacterium tuberculosis pathway, WikiPathways WP1667
Classified as: lipoic acid metabolic pathway; fatty acid biosynthetic pathway; fatty acid metabolic pathway

Source: KEGG Pathways.
The lipoic acid metabolism is a subcategory of the "Metabolism of cofactors and vitamins".
The salvage pathway is not understood for Mycobacterium tuberculosis, and therefore only the biosynthesis is described here.

Steps of the pathway (the order is not curated; it follows the arrows of the diagram):
1. [Fatty acid biosynthesis] leads to Octanoyl-[acp] (dashed line)
2. Octanoyl-[acp] is converted to Lipoyl-[acp] (catalysed by lipA)
3. Octanoyl-[acp] is converted to Protein N6-(octanoyl)lysine (catalysed by lipB)
4. Lipoyl-[acp] is converted to Protein N6-(lipoyl)lysine (catalysed by lipB; rn:R07769)
5. Protein N6-(lipoyl)lysine leads to Oxo-acid dehydrogenaase complexes (E2 subunit) (dashed line)
6. Protein N6-(lipoyl)lysine leads to Glycene cleavage system (H protein) (dashed line)
7. Protein N6-(octanoyl)lysine is converted to Protein N6-(lipoyl)lysine (catalysed by lipA; rn:R07767)

Gene products (1): lipA

Small molecules: Protein N6-(octanoyl)lysine (KEGG Compound C16236), Protein N6-(lipoyl)lysine (KEGG Compound C16237), Lipoyl-[acp] (KEGG Compound C16239), Octanoyl-[acp] (KEGG Compound C05752)

Linked pathways: Fatty acid biosynthesis
Notes on components:
- lipA: Original kegg element: gene;1;mtu:Rv2218
- lipB: Original kegg element: gene;8;mtu:Rv2217
References:
- Zhao X et al. (2003) Assembly of the covalent linkage between lipoic acid and its cognate enzymes. Chem Biol. PMID 14700636